Compound: Sterigmatocystin
KEGG compound C00961

[Properties]
Formula: C18H12O6
Exact mass: 324.0634
Mol weight: 324.28

[Reactions]
S-Adenosyl-L-methionine + Sterigmatocystin <=> S-Adenosyl-L-homocysteine + O-Methylsterigmatocystin (R03111, EC 2.1.1.110)
S-Adenosyl-L-methionine + 6-Demethylsterigmatocystin <=> S-Adenosyl-L-homocysteine + Sterigmatocystin (R03112, EC 2.1.1.109)

[Pathways]
Aflatoxin biosynthesis (map00254)
Metabolic pathways (map01100)
Biosynthesis of secondary metabolites (map01110)

[Modules]
Aflatoxin biosynthesis, malonyl-CoA => aflatoxin B1 (M00937)

[Classification]
Lipids > PK  Polyketides > PK10 Aflatoxins and related substances
Natural toxins > Fungal toxins > Mycotoxins > Others

[Cross-references]
CAS: 10048-13-2
PubChem: 4212
ChEBI: 18227
LIPIDMAPS: LMPK10000001
KNApSAcK: C00000563
NIKKAJI: J9.276B
